TIM50a-coilin complex

Organism: Homo sapiens

Subunits:
Coilin (COIL, UniProt P38432). Component of nuclear coiled bodies, also known as Cajal bodies or CBs, which are involved in the modification and assembly of nucleoplasmic snRNPs.
Mitochondrial import inner membrane translocase subunit TIM50 (TIMM50, UniProt Q3ZCQ8). Essential component of the TIM23 complex, a complex that mediates the translocation of transit peptide-containing proteins across the mitochondrial inner membrane. Has some phosphatase activity in vitro; however such activity may not be relevant in vivo. Isoform 2 may participate in the release of snRNPs and SMN from the Cajal body.